MLF1 (Homo sapiens): relations recorded in Comparative Toxicogenomics Database
Gene-to-gene relations here were derived automatically, often by joining two papers through a shared chemical. They need not mean that one gene acts on the other.

MLF1 has its expression controlled by INS [PMID 28628672]; NOG [PMID 27188386].
MLF1 is affected by 17beta-estradiol [PMID 16474171]; 3-isobutyl-1-methyl-7H-xanthine [PMID 28628672]; 4,4'-sulfonyldiphenol [PMID 28628672]; 5-aza-2'-deoxycytidine [PMID 16367923]; Lactic Acid [PMID 30851411]; aflatoxin B1 [PMID 27153756]; benzo[a]pyrene [PMID 27901495]; bisphenol A [PMID 16474171, 26364221]; butanal [PMID 26079696]; calcitriol [PMID 16002434]; copper(II) sulfate [PMID 19549813]; coumestrol [PMID 19167446]; dexamethasone [PMID 28628672]; dorsomorphin [PMID 27188386]; genistein [PMID 16474171]; indometacin [PMID 28628672]; iron dichloride [PMID 35984750]; leflunomide [PMID 28988120]; methylmercury chloride [PMID 23179753, 27188386]; nickel atom [PMID 23195993]; nickel sulfate [PMID 22714537]; phenylmercury acetate [PMID 26272509, 27188386]; polychlorobiphenyl [PMID 16474171]; sunitinib [PMID 31533062]; trichostatin A [PMID 24935251].
MLF1 is affected by valproic acid [PMID 19101580, 20421339, 23179753, 24935251, 25979313, 27188386 and 2 more]; vorinostat [PMID 27188386].